MNXR151184: Acyl-homoserine-lactone synthase

Reaction: S-methyl-5'-thioadenosine + N-(3-oxododecanoyl)-L-homoserine lactone + ACP = S-adenosyl-L-methionine + 3-oxododecanoyl-acp
Not balanced or not checked.
Compounds:
- S-methyl-5'-thioadenosine (MNXM1101977; chebi:17509), C11H15N5O3S, charge 0, SMILES CSC[C@H]1O[C@@H](N2C=NC3=C2N=CN=C3N)[C@H](O)[C@@H]1O
- N-(3-oxododecanoyl)-L-homoserine lactone (MNXM12333; chebi:44534), C16H27NO4, charge 0, SMILES CCCCCCCCCC(=O)CC(=O)N[C@H]1CCOC1=O
- ACP (MNXM740696; seedM:cpd11493)
- S-adenosyl-L-methionine (MNXM1363767; chebi:59789), C15H23N6O5S, charge 1, SMILES C[S+](CC[C@H]([NH3+])C(=O)[O-])C[C@H]1O[C@@H](N2C=NC3=C2N=CN=C3N)[C@H](O)[C@@H]1O
- 3-oxododecanoyl-acp (MNXM728599; seedM:cpd11489)
EC numbers: 2.3.1.184 (acyl-homoserine-lactone synthase)

The same reaction in each source database:
- ModelSEED rxn13855 (Acyl-homoserine-lactone synthase; RXN-10023.c): S-Adenosyl-L-methionine + 3-oxododecanoyl-acp = H+ + 5-Methylthioadenosine + ACP + N-(3-oxo-dodecanoyl)-L-homoserine lactone
